MNXR187744: reaction in the MetaNetX namespace

Reaction: a 5-(2-methoxy-2-oxoethyl)2-thiouridine34 in tRNA (MNXM1100978) + diphosphate (MNXM11) + C-terminal Gly-Gly residue (MNXM727945) + AMP (MNXM728294) = a 5-(2-methoxy-2-oxoethyl)uridine34 in tRNA (MNXM14837) + ATP (MNXM3) + Thiocarboxyadenylated-ThiS-Proteins (MNXM730271) + H2O (WATER)
Not balanced or not checked.
Compounds:
- a 5-(2-methoxy-2-oxoethyl)2-thiouridine34 in tRNA (MNXM1100978; metacycM:mcm5s2U-34-tRNA), C12H14N2O13P2S*2, charge -2, SMILES [*]OP(=O)([O-])OC[C@H]1O[C@@H](N2C=C(CC(=O)OC)C(=O)NC2=S)[C@H](O)[C@@H]1OP(=O)([O-])O[*]
- diphosphate (MNXM11; chebi:33019), HO7P2, charge -3, SMILES [H]OP(=O)([O-])OP(=O)([O-])[O-]
- C-terminal Gly-Gly residue (MNXM727945; chebi:90778), C4H6N2O3*, charge -1, SMILES [*]NCC(=O)NCC(=O)[O-]
- AMP (MNXM728294; chebi:456215), C10H12N5O7P, charge -2, SMILES NC1=NC=NC2=C1N=CN2[C@@H]1O[C@H](COP(=O)([O-])[O-])[C@@H](O)[C@H]1O
- a 5-(2-methoxy-2-oxoethyl)uridine34 in tRNA (MNXM14837; metacycM:5-2-me-oxy-2-oxo-et-ur-34-tRNA), C12H14N2O14P2*2, charge -2, SMILES [*]OP(=O)([O-])OC[C@H]1O[C@@H](N2C=C(CC(=O)OC)C(=O)NC2=O)[C@H](O)[C@@H]1OP(=O)([O-])O[*]
- ATP (MNXM3; chebi:30616), C10H12N5O13P3, charge -4, SMILES NC1=NC=NC2=C1N=CN2[C@@H]1O[C@H](COP(=O)([O-])OP(=O)([O-])OP(=O)([O-])[O-])[C@@H](O)[C@H]1O
- Thiocarboxyadenylated-ThiS-Proteins (MNXM730271; seedM:cpd28259), C4H7N2O2S*, charge 0, SMILES [*][NH2+]CC(=O)NCC(=O)[S-]
- H2O (WATER; mnx:WATER), H2O, charge 0, SMILES [H]O[H]

The same reaction in each source database:
- ModelSEED rxn47976: H2O + ATP + 5-2-me-oxy-2-oxo-et-ur-34-tRNA + Thiocarboxyadenylated-ThiS-Proteins = PPi + AMP + 2 H+ + Thi-S + mcm5s2U-34-tRNA
